An enzyme

## Reaction
* (R)-pantolactone + NADP+ = 2-dehydropantolactone + NADPH + H+

## Reactions in KEGG
* (R)-Pantolactone + NADP+ <=> Dihydro-4,4-dimethyl-2,3-furandione + NADPH + H+ (R03155)

## Substrates
* (R)-pantolactone; NADP+

## Products
* 2-dehydropantolactone; NADPH; H+

This enzyme is 2-dehydropantolactone reductase.
EC 1.1.1.358
Class: Oxidoreductases > Acting on the CH-OH group of donors > With NAD+ or NADP+ as acceptor
Systematic name: (R)-pantolactone:NADP+ oxidoreductase
Also called: 2-oxopantoyl lactone reductase; 2-ketopantoyl lactone reductase; ketopantoyl lactone reductase; 2-dehydropantoyl-lactone reductase

## Comment
* The enzyme participates in an alternative pathway for biosynthesis of (R)-pantothenate (vitamin B5). This entry covers enzymes whose stereo specificity for NADP+ is not known. cf. EC 1.1.1.168 2-dehydropantolactone reductase (Re-specific) and EC 1.1.1.214, 2-dehydropantolactone reductase (Si-specific).

## Orthologs
* 2-dehydropantolactone reductase (CPR-C2, K19654)

## History
* EC 1.1.1.358 created 2013

## References
* Hata H et al. Ketopantoyl-lactone reductase from Candida parapsilosis: purification and characterization as a conjugated polyketone reductase. Biochim Biophys Acta 990:175-81 (1989) PMID:2644973
